MNXR146450: Sulfoquinovosyltransferase (n-C16 0)

Reaction: UDP + Sulfoquinovosyldiacylglycerol (n-C16 0) = 1,2-dihexadecanoyl-sn-glycerol + UDP-alpha-D-6-sulfoquinovose + H2O
Not balanced or not checked.
Compounds:
- UDP (MNXM1102128; chebi:58223), C9H11N2O12P2, charge -3, SMILES O=C1C=CN([C@@H]2O[C@H](COP(=O)([O-])OP(=O)([O-])[O-])[C@@H](O)[C@H]2O)C(=O)N1
- Sulfoquinovosyldiacylglycerol (n-C16 0) (MNXM146235; biggM:sqdg160)
- 1,2-dihexadecanoyl-sn-glycerol (MNXM3132; chebi:82929), C35H68O5, charge 0, SMILES CCCCCCCCCCCCCCCC(=O)OC[C@H](CO)OC(=O)CCCCCCCCCCCCCCC
- UDP-alpha-D-6-sulfoquinovose (MNXM3379; chebi:60009), C15H21N2O19P2S, charge -3, SMILES O=C1C=CN([C@@H]2O[C@H](COP(=O)([O-])OP(=O)([O-])O[C@H]3O[C@H](CS(=O)(=O)[O-])[C@@H](O)[C@H](O)[C@H]3O)[C@@H](O)[C@H]2O)C(=O)N1
- H2O (WATER; mnx:WATER), H2O, charge 0, SMILES [H]O[H]

The same reaction in each source database:
- BiGG SQD2_160 (Sulfoquinovosyltransferase (n-C16 0)): H+ + UDP C9H11N2O12P2 + Sulfoquinovosyldiacylglycerol (n-C16 0) = 1,2-Diacyl-sn-glycerol (dihexadecanoyl, n-C16:0) + H2O H2O + UDP-6-sulfoquinovose
